EC 1.3.5.1: succinate dehydrogenase (BRENDA) (part 10 of 12)

Herzog, E.; Gu, W.; Juhnke, H.D.; Haas, A.H.; Maentele, W.; Simon, J.; Helms, V.; Lancaster, C.R. Hydrogen-bonded networks along and bifurcation of the E-pathway in quinol:fumarate reductase (2012), Biophys. J., 103, 1305-1314.
Organisms: Campylobacter jejuni, Helicobacter pylori, Wolinella succinogenes
Substrates and products: 2,3-dimethyl-1,4-naphthoquinol + fumarate -> ? [Wolinella succinogenes]; succinate + methylene blue -> ? [Wolinella succinogenes]
Cofactors: FAD [Helicobacter pylori, Wolinella succinogenes, Campylobacter jejuni]; heme (a diheme-containing enzyme, each heterotrimer contains two heme b groups bound by the transmembrane subunit C, which are termed the proximal heme, bP, and the distal heme, bD, according to the relative proximity to the hydrophilic subunits A and B) [Helicobacter pylori, Wolinella succinogenes, Campylobacter jejuni]
Function: the E-pathway of transmembrane proton transfer is essential for catalysis by the diheme-containing quinol:fumarate reductase, molecular dynamics simulations, overview. The redox state of heme groups has a crucial effect on the connectivity patterns of mobile internal water molecules that can transiently support proton transfer from the bD-C-propionate to Glu-C180. The short H-bonding paths formed in the reduced states can lead to high proton conduction rates. The bD-C-propionate group is the branching point connecting proton transfer to the E-pathway from the quinol-oxidation site via interactions with the heme bD ligand His-C44, essential functional role of His-C44, hydrogen-bonded networks between the bD-C-propionate and Glu180, overview [Helicobacter pylori, Wolinella succinogenes, Campylobacter jejuni]
Localisation: membrane (bound) [Helicobacter pylori, Wolinella succinogenes, Campylobacter jejuni]
Variants: E180Q (site-diirected mutagenesis, the mutant catalyzes the electron transfer from succinate to methylene blue, but not from 2,3-dimethyl-1,4-naphthoquinol to fumarate) [Wolinella succinogenes]; E66Q (site-diirected mutagenesis, the mutant catalyzes the electron transfer from succinate to methylene blue, but not from 2,3-dimethyl-1,4-naphthoquinol to fumarate) [Wolinella succinogenes]; H44E (site-diirected mutagenesis, although the H44E variant enzyme retains both heme groups, it is unable to catalyze quinol oxidation, the mutant catalyzes the electron transfer from succinate to methylene blue, with reduced activity compared to the wild-type enzyme but not from 2,3-dimethyl-1,4-naphthoquinol to fumarate) [Wolinella succinogenes]
Subunits: oligomer (homodimeric complex of heterotrimers of A, B, and C subunits) [Helicobacter pylori, Wolinella succinogenes, Campylobacter jejuni]
Names used: QFR [Helicobacter pylori, Wolinella succinogenes, Campylobacter jejuni]; quinol:fumarate reductase [Helicobacter pylori, Wolinella succinogenes, Campylobacter jejuni]

Lemarie, A.; Huc, L.; Pazarentzos, E.; Mahul-Mellier, A.L.; Grimm, S. Specific disintegration of complex II succinate:ubiquinone oxidoreductase links pH changes to oxidative stress for apoptosis induction (2011), Cell Death Differ., 18, 338-349.
Organisms: Homo sapiens
Natural substrates and products: succinate + ubiquinone -> fumarate + ubiquinol
Inhibitors (-): different pro-apoptotic agents responsible for complex II inhibition lead to mitochondrial matrix acidification; thenoyltrifluoroacetate (inhibits a later step of the electron flow as it binds to the ubiquinone docking sites and abrogates the transfer of electrons to this molecule. It causes a time- and dose-dependent increase of apoptosis. 20% inhibition at 0.5 mM)
Function: malfunction (the succinate:ubiquinone oxidoreductase activity of the mitochondrial respiratory complex II is specifically impaired by reactive oxygen species without affecting the second enzymatic activity of this complex as a succinate dehydrogenase. The different pro-apoptotic agents responsible for complex II inhibition lead to mitochondrial matrix acidification. Complex II contributes to apoptosis induction only when the SQR activity is inhibited while the SDH activity is still fully functioning,creating an uncoupling phenomenon at the complex II level. The association of an active SDH activity with an inhibited SQR function is not possible, rendering complex II incapable of apoptosis induction and promoting tumourigenesis); physiological function (succinate:ubiquinone oxidoreductase is part of the mitochondrial respiratory complex II)
Expression: down-regulated (both succinate dehydrogenase, SDH, and succinate:ubiquinone oxidoreductase, SQR, activity are markedly and equally downregulated when subunits SDHA and SDHB are targeted, and also when SDHC and SDHD are inhibited)
Localisation: mitochondrial membrane
Source tissue: HeLa cell
Names used: complex II succinate:ubiquinone oxidoreductase; SQR

Kounosu, A. Analysis of covalent flavinylation using thermostable succinate dehydrogenase from Thermus thermophilus and Sulfolobus tokodaii lacking SdhE homologs. (2014), FEBS Lett., 588, 1058-1064.
Organisms: Sulfurisphaera tokodaii
Protein: sdhA (Q9C4L9)
Post-translational modification: flavoprotein (covalent flavinylation of succinate dehydrogenase subunit A requires heat and dicarboxylic acids)
Subunits: x * 63000, SDS-PAGE
Molecular weight: 63000 Da (x * 63000, SDS-PAGE)
Names used: SdhA (succinate dehydrogenase subunit A)

Kano, S.; Akagi, K.; Kanematsu, S.; Morinaga, T. Cloning and characterization of the gene for the iron-sulfur subunit of succinate dehydrogenase from the violet root rot fungus, Helicobasidium mompa (2012), J. Basic Microbiol., 52, 132-140.
Organisms: Helicobasidium mompa, Helicobasidium mompa V18
Protein: E2RZU1 (single copy sdhB gene, encoding the iron-sulfur protein (Ip) subunit of succinate dehydrogenase, Sdh) [Helicobasidium mompa, Helicobasidium mompa V18]
Metals and ions: Fe2+ (the protein contains three well-conserved cysteine-rich clusters associated with the iron-sulfur centers involved in electron transport. One of these clusters contains a critical histidine residue implicated in carboxin sensitivity in the basidiomycetes) [Helicobasidium mompa]
Cloning: gene sdhB, DNA and amino acid sequence determination and analysis, sequence comparisons and phylogenetic analysis [Helicobasidium mompa]
Names used: SDHB [Helicobasidium mompa]; succinate dehydrogenase iron-sulphur protein (UniProt) [Helicobasidium mompa]

Shimizu, H.; Osanai, A.; Sakamoto, K.; Inaoka, D.K.; Shiba, T.; Harada, S.; Kita, K. Crystal structure of mitochondrial quinol-fumarate reductase from the parasitic nematode Ascaris suum (2012), J. Biochem., 151, 589-592.
Organisms: Ascaris suum
Protein: SDHD1 (P92507)
Natural substrates and products: succinate + rhodoquinone -> fumarate + rhodoquinol
Substrates and products: succinate + rhodoquinone -> fumarate + rhodoquinol (rhodoquinone binding site, overview)
Cofactors: FAD (the FAD prosthetic group is held in the FAD binding domain by a covalent bond to His A79 and by hydrogen bonds with highly conserved residues, overview); heme; the enzyme structure comprises four subunits and five co-factors, cofactor structure comparisons, overview
Metals and ions: Fe2+ (of the three iron-sulfur centres bound to subunit Ip, [2Fe-2S] is coordinated by four cysteine residues,B89, B94, B97 and B109, and located in the N-terminal domain, whereas [4Fe-4S] and [3Fe-4S] that are coordinated by four, B182, B185, B188, and B249, and three, B192, B239 and B245, cysteine residues, respectively, are bound to the C-terminal domain. These iron-sulfur centres are also surrounded with highly conserved hydrophobic amino acid residues)
Function: enzyme structure-function relationship, overview; physiological function (the enzyme is part of the complex II, which in the anaerobic respiratory chain of the parasitic nematode Ascaris suum, couples the reduction of fumarate to the oxidation of rhodoquinol. Critical role of the low redox potential of rhodoquinol in the fumarate reduction of Ascaris suum complex II)
Localisation: mitochondrion
Source tissue: muscle
Subunits: the enzyme structure comprises four subunits and five co-factors, subunit structure comparisons, overview; tetramer (QFR is composed of Fp, Ip, CybL and CybS subunits)
Crystal structure: purified native enzyme by dialysis method using a reservoir solution containing 15% w/v PEG 3350, 100 mM Tris-HCl, pH 8.4, 200 mM NaCl, 1 mM sodium malonate or fumarate, 0.06% w/v n-dodecyl ethylene glycol monoether C12E8, and 0.04% w/v n-dodecyl-bet-D-maltoside, 2-3 days, X-ray diffraction structure determination and analysis at 2.81-2.91 A resolution, molecular replacement
Purification: native enzyme from muscle mitochondria by anion exchange chromatography
Names used: QFR; quinol-fumarate reductase

Kim, H.J.; Jeong, M.Y.; Na, U.; Winge, D.R. Flavinylation and assembly of succinate dehydrogenase are dependent on the C-terminal tail of the flavoprotein subunit (2012), J. Biol. Chem., 287, 40670-40679.
Organisms: Saccharomyces cerevisiae
Cofactors: FAD (FAD of Sdh1 is covalently attached at an active site His residue, 8alpha-N3-histidyl-FAD linkage, involving Arg582, required for enzyme activity. Flavinylation and assembly of succinate dehydrogenase are dependent on the C-terminal tail of the flavoprotein subunit. FAD binding is important to stabilize the Sdh1 conformation enabling association with Sdh2 and the membrane anchor subunits)
Variants: C630A/R638A (naturally occuring mutant, overexpression of Sdh5 partially does not restore growth of the double mutant); G70V/R638A (naturally occuring Sdh1 mutant, the mutant shows slightly reduced growth without glucose); construction of several SDH subunit deletion strains, overview. Truncation of its last 13 residues of sdh1 abrogates this heme binding and renders the cells respiratory defective. Mutation of Arg638 compromises SDH function only when present in combination with a Cys630 substitution. Mutations of either Arg582 or Arg638/Cys630 do not markedly destabilize the Sdh1 polypeptide. The steady-state level of Sdh5 is markedly attenuated in the Sdh1 mutant cells; R582A (site-directed mutagenesis, inactive mutant, no growth without glucose); R582A/M599R (the mutant shows slightly reduced growth without glucose); R582C (site-directed mutagenesis, the mutant shows slightly reduced growth without glucose); R582W (naturally occuring mutant, inactive Sdh1 mutant); R582W (site-directed mutagenesis, inactive mutant, no growth without glucose); R638A (naturally occuring mutant, the mutant shows highly reduced growth without glucose, overexpression of Sdh5 partially restores growth of the single R638A mutant)
Subunits: tetramer
Molecular weight: 70000 Da (Sdh1)
Names used: SDH1

Fielding, A.J.; Parey, K.; Ermler, U.; Scheller, S.; Jaun, B.; Bennati, M. Advanced electron paramagnetic resonance on the catalytic iron-sulfur cluster bound to the CCG domain of heterodisulfide reductase and succinate: quinone reductase (2013), J. Biol. Inorg. Chem., 18, 905-915.
Organisms: Saccharolobus solfataricus, Saccharolobus solfataricus P2
Activators (+): Iron-sulfur cluster (the cluster is fixed by cysteines of two cysteine-rich CCG domain sequence motifs (CX31-39CCX35-36CXXC) of subunit Sdh of the Sulfolobus solfataricus succinate:quinone reductase) [Saccharolobus solfataricus]
Names used: succinate:quinone reductase [Saccharolobus solfataricus]

Araujo, W.L.; Nunes-Nesi, A.; Osorio, S.; Usadel, B.; Fuentes, D.; Nagy, R.; Balbo, I.; Lehmann, M.; Studart-Witkowski, C.; Tohge, T.; Martinoia, E.; Jordana, X.; Damatta, F.M.; Fernie, A.R. Antisense inhibition of the iron-sulphur subunit of succinate dehydrogenase enhances photosynthesis and growth in tomato via an organic acid-mediated effect on stomatal aperture (2011), Plant Cell, 23, 600-627.
Organisms: Solanum lycopersicum
Protein: D2KQI9 (gene SDH2-2, encoding the iron sulfur subunit of the succinate dehydrogenase protein complex)
Metals and ions: Fe2+ (iron sulfur subunit of the succinate dehydrogenase protein complex)
Source tissue: guard cell; stoma
Variants: expression of a fragment of the Sl SDH2-2 gene encoding the iron sulfur subunit of the succinate dehydrogenase protein complex in the antisense orientation under the control of the 35S promoter leads to an enhanced rate of photosynthesis. When the Sl SDH2-2 gene is repressed by antisense RNA in a guard cell-specific manner, changes in neither stomatal aperture nor photosynthesis are observed. Antisense SDH transgenic tomato plants exhibit elevated aerial growth and fruit yield, growth phenotype, overview
Cloning: gene SDH2-2, expression analysis, antisense expressionin transgenic Solanum lycopersicumplants by Agrobacterium tumefaciens-mediated transformation
Names used: iron-sulfur subunit of succinate dehydrogenase

Huang, S.; Millar, A. Sequence diversity and conservation in factors influencing succinate dehydrogenase flavinylation (2013), Plant Signal. Behav., 8, e22815.
Organisms: Arabidopsis thaliana
Cofactors: FAD (flavinylation of SDH is dependent on SDH1:SDHA F2 interaction requiring the C-terminal tail of SDH1)
Activators (+): protein SDHA F2 (the factor is needed for assembly and activity of SDH and also for normal root elongation, sequence diversity and conservation of SDHA F2 across kingdoms, phylogenetic analysis, overview)
Localisation: mitochondrion
Subunits: tetramer (the enzyme complex consits of four subunits: a flavoprotein SDH1, an iron-sulfur protein SDH2, two integral membrane subunits SDH3 and SDH4. Protein SDHA F2 is needed for assembly and activity of SDH and also for normal root elongation)
Names used: SDH

Kolaj-Robin, O.; Noor, M.R.; OKane, S.R.; Baymann, F.; Soulimane, T. Atypical features of Thermus thermophilus succinate:quinone reductase (2013), PLoS ONE, 8, e53559.
Organisms: Thermus thermophilus, Thermus thermophilus HB8 / ATCC 27634 / DSM 579
Natural substrates and products: succinate + menaquinone -> fumarate + menaquinol [Thermus thermophilus, Thermus thermophilus HB8 / ATCC 27634 / DSM 579]
Cofactors: flavin (covalently-bound flavin cofactor) [Thermus thermophilus]; heme (the enzyme contains two heme b cofactors, a di-heme) [Thermus thermophilus]
Metals and ions: Fe2+ (the enzyme contains a [3Fe-4S] center) [Thermus thermophilus]
Inhibitors (-): 3-nitropropionic acid [Thermus thermophilus]; malonate [Thermus thermophilus]; nonyl-4-hydroxyquinoline-N-oxide (the semiquinone analog and inhibitor of quinone reactions in complex II shows no influence on the redox behavior of the heme b moieties) [Thermus thermophilus]; oxaloacetate [Thermus thermophilus]
KM: interprotomer temperature-dependent positive cooperativity in the trimeric complex. Only the trimer, not the monomer, exhibits positive cooperativity at high temperatures [Thermus thermophilus]
Function: physiological function (succinate:quinone reductase serves as the respiratory complex II) [Thermus thermophilus]
Localisation: membrane [Thermus thermophilus]
Subunits: monomer (1 * 120000, about, recombinant C-terminally His6-tagged enzyme, SDS-PAGE, trimerization is disrupted in rcIISdhB-His6 due to the insertion of a hexahistidine tag on the C-terminus of SdhB subunit and the resulting protein complex can only form a monomer) [Thermus thermophilus]; tetramer (4 * 120000, about, recombinant N-terminally His8-tagged enzyme, SDS-PAGE, four subunits of the rcII-His8-SdhB complex) [Thermus thermophilus]; trimer (3 * 120000, about, wild-type enzyme, SDS-PAGE) [Thermus thermophilus]
Molecular weight: 119800 Da (monomeric recombinant C-terminally His6-tagged enzyme, gel filtration) [Thermus thermophilus]; 120000 Da (1 * 120000, about, recombinant C-terminally His6-tagged enzyme, SDS-PAGE, trimerization is disrupted in rcIISdhB-His6 due to the insertion of a hexahistidine tag on the C-terminus of SdhB subunit and the resulting protein complex can only form a monomer) [Thermus thermophilus]; 120000 Da (3 * 120000, about, wild-type enzyme, SDS-PAGE) [Thermus thermophilus]; 120000 Da (4 * 120000, about, recombinant N-terminally His8-tagged enzyme, SDS-PAGE, four subunits of the rcII-His8-SdhB complex) [Thermus thermophilus]; 500000 Da (wild-type enzyme, consisting of 360 kDa from protein and an unknown contribution of detergent and lipid, native PAGE) [Thermus thermophilus]
pH optimum: 7.6 (assay at) [Thermus thermophilus]
Temperature optimum: 30 °C (assay at) [Thermus thermophilus]
Cloning: recombinant expression of C-terminally His6-tagged or N-termminally His8-tagged enzyme in Thermus thermophilus under the control of a constitutive promoter [Thermus thermophilus]
Purification: recombinant His6- or His8-tagged enzyme from Thermus thermophilus by nickel affinity chromatography and gel filtration, untagged enzyme by anion exchange chromatography and gel filtration [Thermus thermophilus]
Names used: SQR [Thermus thermophilus]; succinate:quinone reductase [Thermus thermophilus]

Ramos-Vera, W.H.; Labonte, V.; Weiss, M.; Pauly, J.; Fuchs, G. Regulation of autotrophic CO2 fixation in the archaeon Thermoproteus neutrophilus (2010), J. Bacteriol., 192, 5329-5340.
Organisms: Pyrobaculum neutrophilum, Pyrobaculum neutrophilum DSM 2338
Protein: Tneu_0423 (B1YBY7) (and B1YBY8 B1YBY7: flavoprotein subunit, B1YBY8: ferredoxin) [Pyrobaculum neutrophilum, Pyrobaculum neutrophilum DSM 2338]
Expression: at least 15fold downregulated in presence of acetate, 4-hydroxybutyrate, succinate or pyruvate (down-regulated) [Pyrobaculum neutrophilum]
Source tissue: culture condition:4-hydroxybutyrate-grown cell [Pyrobaculum neutrophilum]; culture condition:acetate-grown cell [Pyrobaculum neutrophilum]; culture condition:autotrophically-grown cell [Pyrobaculum neutrophilum]; culture condition:pyruvate-grown cell [Pyrobaculum neutrophilum]; culture condition:succinate-grown cell [Pyrobaculum neutrophilum]
Temperature optimum: 65 assay at [Pyrobaculum neutrophilum]
Cloning: expression in Escherichia coli [Pyrobaculum neutrophilum]
Names used: Tneu_0423 locus name of flavoprotein subunit [Pyrobaculum neutrophilum]

Xiao, W.; Sarsour, E.H.; Wagner, B.A.; Doskey, C.M.; Buettner, G.R.; Domann, F.E.; Goswami, P.C. Succinate dehydrogenase activity regulates PCB3-quinone-induced metabolic oxidative stress and toxicity in HaCaT human keratinocytes (2016), Arch. Toxicol., 90, 319-332 .
Organisms: Homo sapiens
Function: physiological function (overexpression of SdhC and SdhD suppresses 1-(4-chlorophenyl)-benzo-2,5-quinone-induced inhibition of complex II activity, increase in mitochondrial levels of reactive oxygen species, and toxicity)
Expression: down-regulated (1-(4-chlorophenyl)-benzo-2,5-quinone treatment decreases in the mRNA levels of succinate dehydrogenase (complex II) subunits C and D (sdhc and sdhd). The decrease in sdhc and sdhd expression is associated with a significant decrease in complex II activity and increase in mitochondrial levels of reactive oxygen species)
Source tissue: HaCaT cell

Zhu, X.L.; Xiong, L.; Li, H.; Song, X.Y.; Liu, J.J.; Yang, G.F. Computational and experimental insight into the molecular mechanism of carboxamide inhibitors of succinate-ubquinone oxidoreductase (2014), ChemMedChem, 9, 1512-1521 .
Organisms: Sus scrofa
Substrates and products: succinate + 2,6-dichlorophenol indophenol -> fumarate + reduced 2,6-dichlorophenol indophenol
Inhibitors (-): benodanil (noncompetitive); boscalid (noncompetitive); carboxin (noncompetitive); fenfuram (noncompetitive); flutolanil (noncompetitive); furametpyr (noncompetitive); mepronil (noncompetitive); oxycarboxin (noncompetitive); penthiopyrad (noncompetitive); thifluzamide (noncompetitive)
Ki: 0.0002 mM for thifluzamide (pH 7.4,23°C); 0.0039 mM for penthiopyrad (pH 7.4,23°C); 0.0046 mM for carboxin (pH 7.4,23°C); 0.0092 mM for boscalid (pH 7.4,23°C); 0.0132 mM for benodanil (pH 7.4,23°C); 0.0289 mM for flutolanil (pH 7.4,23°C); 0.0293 mM for furametpyr (pH 7.4,23°C); 0.0318 mM for mepronil (pH 7.4,23°C); 0.081 mM for oxycarboxin (pH 7.4,23°C); 0.1084 mM for fenfuram (pH 7.4,23°C)
IC50: 0.00017 mM for thifluzamide (pH 7.4,23°C); 0.00124 mM for penthiopyrad (pH 7.4,23°C); 0.0043 mM for carboxin (pH 7.4,23°C); 0.0083 mM for boscalid (pH 7.4,23°C); 0.0128 mM for benodanil (pH 7.4,23°C); 0.0273 mM for furametpyr (pH 7.4,23°C); 0.0289 mM for flutolanil (pH 7.4,23°C); 0.0304 mM for mepronil (pH 7.4,23°C); 0.0856 mM for oxycarboxin (pH 7.4,23°C); 0.1233 mM for fenfuram (pH 7.4,23°C)
Source tissue: heart
Crystal structure: molecular docking, molecular dynamics simulation, and molecular mechanics/Poisson-Boltzmann surface area calculations for complexes with carboxamide inhibitors. The acid moiety of carboxamide fungicides inserts into the ubiquinone binding site of SQR, forming van der Waals interactions with subunit C residues R46, S42, and subunit B residues I218, and P169, while the amine moiety extends to the mouth of the Q-site, forming van der Waals interactions with subunit C residues W35, I43, and I30. The carbonyl oxygen atom of the carboxamide forms hydrogen bonds with subunit B W173 and subunit DY91

Xiong, L.; Zhu, X.L.; Gao, H.W.; Fu, Y.; Hu, S.Q.; Jiang, L.N.; Yang, W.C.; Yang, G.F. Discovery of potent succinate-ubiquinone oxidoreductase inhibitors via pharmacophore-linked fragment virtual screening approach (2016), J. Agric. Food Chem., 64, 4830-4837 .
Organisms: Rhizoctonia solani, Sus scrofa
Substrates and products: succinate + 2,6-dichlorophenol indophenol -> fumarate + reduced 2,6-dichlorophenol indophenol [Sus scrofa, Rhizoctonia solani]
Inhibitors (-): 3-(difluoromethyl)-1-methyl-N-(1-[(2-bromophenyl)methyl]indol-7-yl)-1H-pyrazole-4-carboxamide (compound exhibits good preventive effects against Rhizoctonia solani) [Rhizoctonia solani]; 3-(difluoromethyl)-1-methyl-N-(1-[(3,5-dimethylphenyl)methyl]indol-7-yl)-1H-pyrazole-4-carboxamide (noncompetitive inhibition with respect to cytochrome c and 2,6-dichlorophenol indophenol) [Sus scrofa]; 3-(difluoromethyl)-1-methyl-N-(1-[(3-methylphenyl)methyl]indol-7-yl)-1H-pyrazole-4-carboxamide (compound exhibits good preventive effects against Rhizoctonia solani) [Rhizoctonia solani]; penthiopyrad (noncompetitie) [Sus scrofa]
Ki: 0.000034 mM for 3-(difluoromethyl)-1-methyl-N-(1-[(3,5-dimethylphenyl)methyl]indol-7-yl)-1H-pyrazole-4-carboxamide (pH not specified in the publication, temperature not specified in the publication) [Sus scrofa]; 0.00033 mM for penthiopyrad (pH not specified in the publication, temperature not specified in the publication) [Sus scrofa]
IC50: 0.00004 mM for 3-(difluoromethyl)-1-methyl-N-(1-[(3,5-dimethylphenyl)methyl]indol-7-yl)-1H-pyrazole-4-carboxamide (pH not specified in the publication, temperature not specified in the publication) [Sus scrofa]; 0.00053 mM for penthiopyrad (pH not specified in the publication, temperature not specified in the publication) [Sus scrofa]

Xiong, L.; Li, H.; Jiang, L.N.; Ge, J.M.; Yang, W.C.; Zhu, X.L.; Yang, G.F. Structure-based discovery of potential fungicides as succinate ubiquinone oxidoreductase inhibitors (2017), J. Agric. Food Chem., 65, 1021-1029 .
Organisms: Sus scrofa
Inhibitors (-): N-[2-(2,4-dichlorophenoxy)phenyl]-3-(difluoromethyl)-1-methyl-1H-pyrazole-4-carboxamide (compound additionally displays good protection effect against Rhizoctonia solani); N-[2-(2-chloro-4-trifluoromethylphenoxy)phenyl]-3-(2-fluoromethyl)-1-methyl-1H-pyrazole-4-carboxamide (noncompetitive with respect to 2,6-dichlorophenol indophenol. Compound additionally displays good protection effect against Rhizoctonia solani); penthiopyrad
Ki: 0.000081 mM for N-[2-(2-chloro-4-trifluoromethylphenoxy)phenyl]-3-(2-fluoromethyl)-1-methyl-1H-pyrazole-4-carboxamide (pH not specified in the publication, temperature not specified in the publication)
IC50: 0.000062 mM for N-[2-(2-chloro-4-trifluoromethylphenoxy)phenyl]-3-(2-fluoromethyl)-1-methyl-1H-pyrazole-4-carboxamide (pH not specified in the publication, temperature not specified in the publication); 0.0004 mM for N-[2-(2,4-dichlorophenoxy)phenyl]-3-(difluoromethyl)-1-methyl-1H-pyrazole-4-carboxamide (pH not specified in the publication, temperature not specified in the publication); 0.0013 mM for penthiopyrad (pH not specified in the publication, temperature not specified in the publication)

Nasiri, H.R.; Madej, M.G.; Panisch, R.; Lafontaine, M.; Bats, J.W.; Lancaster, C.R.; Schwalbe, H. Design, synthesis, and biological testing of novel naphthoquinones as substrate-based inhibitors of the quinol/fumarate reductase from Wolinella succinogenes (2013), J. Med. Chem., 56, 9530-9541 .
Organisms: Wolinella succinogenes, Wolinella succinogenes DSM 1740
Protein: frdA (P17412), frdB (P17596), frdC (P17413) (P17412 i.e. subunit FrdA, P17596 i.e. subunit FrdB, P17413 i.e. subunit FrdC) [Wolinella succinogenes, Wolinella succinogenes DSM 1740]
Substrates and products: fumarate + a quinol <=> succinate + a quinone [Wolinella succinogenes, Wolinella succinogenes DSM 1740]; succinate + a quinone <=> fumarate + a quinol [Wolinella succinogenes, Wolinella succinogenes DSM 1740]
Inhibitors (-): 2-bromo-3-ethyl-1,4-naphthoquinone [Wolinella succinogenes]; 2-bromo-3-methyl-1,4-naphthoquinone [Wolinella succinogenes]
IC50: 0.000061 mM for 2-bromo-3-methyl-1,4-naphthoquinone (inhibition of quinol oxidation by fumarate, pH 7.4, 37°C) [Wolinella succinogenes]; 0.0006 mM for 2-bromo-3-ethyl-1,4-naphthoquinone (inhibition of quinone reduction by succinate, pH 7.4, 37°C) [Wolinella succinogenes]; 0.00061 mM for 2-bromo-3-ethyl-1,4-naphthoquinone (inhibition of quinol oxidation by fumarate, pH 7.4, 37°C) [Wolinella succinogenes]; 0.00109 mM for 2-bromo-3-methyl-1,4-naphthoquinone (inhibition of quinone reduction by succinate, pH 7.4, 37°C) [Wolinella succinogenes]
Names used: FrdA [Wolinella succinogenes]; FrdC [Wolinella succinogenes]

Pecsi, I.; Hards, K.; Ekanayaka, N.; Berney, M.; Hartman, T.; Jacobs, W.R.; Cook, G.M. Essentiality of succinate dehydrogenase in Mycobacterium smegmatis and its role in the generation of the membrane potential under hypoxia (2014), mBio, 5, e01093 .
Organisms: Mycolicibacterium smegmatis, Mycolicibacterium smegmatis ATCC 700084
Protein: MSMEG_0416 (A0QPJ1), MSMEG_0417 (A0QPJ2), MSMEG_0418 (A0QPJ3), MSMEG_0419 (A0QPJ4), MSMEG_0420 (A0QPJ5), sdhB (A0QT07), sdhA (A0QT08), MSMEG_1671 (A0QT09), sdhC (A0QT10) (MSMEG_0416 (A0QPJ1), MSMEG_0417 (A0QPJ2), MSMEG_0418 (A0QPJ3), MSMEG_0419 (A0QPJ4), MSMEG_0420 (A0QPJ5): isoform Sdh1 is encoded by a five-gene operon. A0QPJ1 i.e. gene MSMEG_0416, A0QPJ2 i.e. gene MSMEG_0417, A0QPJ3 i.e. gene MSMEG_0418, A0QPJ4 i.e. gene MSMEG_0419, A0QPJ5 i.e. gene MSMEG_0420; sdhB (A0QT07), sdhA (A0QT08), MSMEG_1671 (A0QT09), sdhC (A0QT10): isoform Sdh2 is encoded by a five-gene operon. A0QT07 i.e. gene MSMEG_1669, A0QT08 i.e. gene MSMEG_1670, A0QT09 i.e. gene MSMEG_1671, A0QT10 i.e. gene MSMEG_1672) [Mycolicibacterium smegmatis, Mycolicibacterium smegmatis ATCC 700084]
Substrates and products: succinate + 2,6-dichlorophenolindophenol => fumarate + reduced 2,6-dichlorophenolindophenol [Mycolicibacterium smegmatis, Mycolicibacterium smegmatis ATCC 700084]
Inhibitors (-): 3-nitropropanoate (treatment with 3-nitroproprionate dissipates the membrane potential of wild-type or Sdh1 mutant cells under hypoxia but not that of cells grown aerobically) [Mycolicibacterium smegmatis]
Function: physiological function (deletion of the sdh1 operon does not yield any growth phenotypes on succinate or other nonfermentable carbon sources) [Mycolicibacterium smegmatis]; physiological function (presence of the Sdh2 operon is essential for growth. Isoform Sdh2 is the generator of the membrane potential under hypoxia) [Mycolicibacterium smegmatis]
Localisation: membrane [Mycolicibacterium smegmatis]
Names used: MSMEG_0416 [Mycolicibacterium smegmatis]; MSMEG_0417 [Mycolicibacterium smegmatis]; MSMEG_0418 [Mycolicibacterium smegmatis]; MSMEG_0419 [Mycolicibacterium smegmatis]; MSMEG_0420 [Mycolicibacterium smegmatis]; MSMEG_1669 [Mycolicibacterium smegmatis]; MSMEG_1670 [Mycolicibacterium smegmatis]; MSMEG_1671 [Mycolicibacterium smegmatis]; MSMEG_1672 [Mycolicibacterium smegmatis]; SDH1 [Mycolicibacterium smegmatis]; SDH2 [Mycolicibacterium smegmatis]

Kassem, I.; Khatri, M.; Sanad, Y.; Wolboldt, M.; Saif, Y.; Olson, J.; Rajashekara, G. The impairment of methylmenaquinol Fumarate reductase affects hydrogen peroxide susceptibility and accumulation in Campylobacter jejuni (2014), MicrobiologyOpen, 3, 168-181 .
Organisms: Campylobacter jejuni subsp. jejuni
Function: physiological function (a subunit MfrA mutant strain is less susceptible to H2O2 as the wildtype. The H2O2 concentration in the mutant cultures is significantly higher than that of wild-type. In the presence of H2O2, catalase activity and expression are lower in the mutant strain as compared to the wild-type. Exposure to H2O2 results in a significant decrease in total intracellular iron in the mutant strain, while the addition of iron to the growth medium mitigates H2O2 susceptibility and accumulation in the mutant. The mutant strain is significantly more persistent in RAW macrophages)
Names used: MfrA; MfrB

Acevedo, R.M.; Maiale, S.J.; Pessino, S.C.; Bottini, R.; Ruiz, O.A.; Sansberro, P.A. A succinate dehydrogenase flavoprotein subunit-like transcript is upregulated in Ilex paraguariensis leaves in response to water deficit and abscisic acid (2013), Plant Physiol. Biochem., 65, 48-54 .
Organisms: Ilex paraguariensis
Protein: SDH1 (J7HEU3)
Expression: up-regulated (expression is upregulated in plants exposed to drought. The SDH1-like transcript level begins to increase when the leaf relative water content decreases to 78% and peaks when the relative water content drops to 57%. In stressed leaves sprayed with abscisic acid, SDH1 mRNA accumulates in greater levels compared to stressed leaves that do not receive abscisic acid. The enzymatic activity increases 1.5fold in the mature leaves of abscisic acid-treated plants)
Source tissue: leaf

Moosavi, B.; Zhu, X.; Yang, W.; Yang, G. Genetic, epigenetic and biochemical regulation of succinate dehydrogenase function (2020), Biol. Chem., 401, 319-330 .
Organisms: Brassica sp., Caenorhabditis elegans, Mus musculus, Mycobacterium tuberculosis, Neisseria meningitidis, Rattus norvegicus, Staphylococcus aureus, Thermus thermophilus, Escherichia coli, Homo sapiens, Saccharomyces cerevisiae
Protein: sdhA (P0AC41), sdhB (P07014) (proteins sdhA and sdhB) [Escherichia coli]; SDHA (P31040), SDHB (P21912), SDHC (Q99643), SDHD (O14521) (proteins SDHA, SDHB, SDHC, and SDHD) [Homo sapiens]; SDH1 (Q00711), SDH2 (P21801), SDH3 (P33421), SDH4 (P37298) (proteins SDH1, SDH2, SDH3, and SDH4) [Saccharomyces cerevisiae]
Natural substrates and products: succinate + a quinone -> fumarate + a quinol [Staphylococcus aureus, Mus musculus, Thermus thermophilus, Rattus norvegicus, Neisseria meningitidis, Caenorhabditis elegans, Mycobacterium tuberculosis, Brassica sp., Escherichia coli, Homo sapiens, Saccharomyces cerevisiae]
Metals and ions: Fe2+ (within Fe-S clusters) [Homo sapiens]
Inhibitors (-): direct effectors are either deactivators such as oxaloacetate or activators such as substrates, anions, reduced quinone, ATP, and reduction [Homo sapiens]; oxaloacetate (the interaction between SDH and oxaloacetate renders the enzyme inactive, while the interaction between the activator and enzyme prevent such interaction with oxaloacetate) [Homo sapiens]
Function: evolution (the SDH function is regulated through distinct molecular pathways in different species) [Brassica sp.]; evolution (the SDH function is regulated through distinct molecular pathways in different species. SDH has evolved to have extra roles in certain microorganisms and immune cells to meet the energy demands of the cells) [Staphylococcus aureus, Mus musculus, Thermus thermophilus, Rattus norvegicus, Neisseria meningitidis, Caenorhabditis elegans, Mycobacterium tuberculosis, Escherichia coli, Homo sapiens, Saccharomyces cerevisiae]; malfunction (impaired function of SDH results in deleterious disorders from cancer to neurodegeneration. Defective SDH leads to tumorigenesis, where accumulated succinate promotes HIF-1 stabilization. In humans, another regulatory mechanism through alternative splicing of SDHC transcript is reported in which a shorter isoform of SDHC (DELTA5 lacking exon 5) is produced which lacks heme binding region and therefore has no function. This results in significant downregulation of SDH complex. This variant of SDHC may, therefore, act as a dominant-negative inhibitor of full-length SDHC. DELAT5 may have a role in the pathogenesis of tumorigenesis associated with the malfunction of SDH. A posttranscriptional regulation has been described in late stages of lung cancer in which miR-210 (a microRNA) is overexpressed in normoxia. miR-210 targets SDHD and other transcripts of complex I and II such as NDUAF4 eventually leading to mitochondrial dysfunction and cell death. miR-210-dependent targeting of SDHD transcript activates HIF-1 and in agreement with earlier findings links loss-of-function SDH mutations to HIF-1 stabilization. A mutation in K547 of SDHA (which is typically desuccinylated by SIRT5) renders SDHA unable to interact with SDH5 and thereby made SDH inactive. Furthermore, SIRT5 promotes clear cell renal cell carcinoma (ccRCC) proliferation through inactivation of SDH and switching metabolism to aerobic glycolysis) [Homo sapiens]; metabolism (succinate dehydrogenase (SDH), complex II or succinate:quinone oxidoreductase (SQR) is a crucial enzyme involved in both tricarboxylic acid cycle and oxidative phosphorylation, the two primary metabolic pathways for generating ATP) [Staphylococcus aureus, Mus musculus, Thermus thermophilus, Rattus norvegicus, Neisseria meningitidis, Caenorhabditis elegans, Mycobacterium tuberculosis, Brassica sp., Escherichia coli, Homo sapiens, Saccharomyces cerevisiae]; physiological function (succinate dehydrogenase (SDH), complex II or succinate:quinone oxidoreductase (SQR) is a crucial enzyme involved in both tricarboxylic acid cycle and oxidative phosphorylation, the two primary metabolic pathways for generating ATP. Enzyme regulation can occur via transcription factors, post-transcriptional regulators and modifiers, e.g. through phosphorylation, deacetylation, succinylation, propionylation, or direct effection, overview. In bacteria alteration of SDH expression by aerobiosis/anaerobiosis and various carbon sources is also implemented through transcriptional regulation. In this case fnr and arcA gene products both act to repress SDHC expression in response to oxygen. In Escherichia coli a EIICBGlc protein (the ptsG gene product) is identified, that is a component of the major glucose transport machinery known as phosphoenolpyruvate (PEP) phosphotransferase system (PTS), and a crucial mediator of the repression of the sdhCDAB operon in the presence of glucose. It acts via the transcription factor crp, which directly regulates expression of the sdhCDAB operon. The glucose repression of this operon occurs in a cAMP-dependent manner) [Escherichia coli]; physiological function (succinate dehydrogenase (SDH), complex II or succinate:quinone oxidoreductase (SQR) is a crucial enzyme involved in both tricarboxylic acid cycle and oxidative phosphorylation, the two primary metabolic pathways for generating ATP. Enzyme regulation can occur via transcription factors, posttranscriptional regulators and modifiers, e.g. through phosphorylation, deacetylation, succinylation, propionylation, or direct effection, overview. In bacteria alteration of SDH expression by aerobiosis/anaerobiosis and various carbon sources is also implemented through transcriptional regulation. In this case fnr and arcA gene products both act to repress SDHC expression in response to oxygen) [Staphylococcus aureus, Mycobacterium tuberculosis]